Organism: Schizosaccharomyces pombe
Source: Gene Ontology annotations (PomBase)

Targets (1):
- spk1 (SPAC31G5.09c), MAP kinase Spk1: target of MAP kinase kinase activity, direct assay, PMID 11683500; target of MAP kinase kinase activity, experiment, during or as part of cellular response to nitrogen starvation, G1 to G0 transition involved in cell differentiation, PMID 33823663; target of MAP kinase kinase activity, mutant phenotype, during or as part of pheromone response MAPK cascade, PMID 8413241

Protein: byr1
Regulator gene: SPAC1D4.13, MAP kinase kinase Byr1
